LCP2: pathway-derived functional interactions
Reactome functional interaction network. Organism: Homo sapiens.

LCP2 acts on [activation, catalysis] CDC42.
LCP2 acts on [activation, same complex, shared input] WAS.
LCP2 acts on [activation] MAP3K1, MAP3K7, PRKCQ.
LCP2 acts on [catalysis, same complex, shared input] RAC1.
LCP2 acts on [catalysis] NRAS.
LCP2 acts on and is acted on by [activation, catalysis, same complex, shared input] PLCG2.
LCP2 acts on and is acted on by [catalysis, same complex, same reaction, shared input] BTK, GRAP2, GRB2, ITK, LAT, PLCG1, VAV1.
LCP2 acts on and is acted on by [catalysis, same complex, shared input] SHC1, SOS1, TEC, VAV2, VAV3.
LCP2 is acted on by [activation, catalysis, same reaction] B2M, CD247, CD3D, CD3E, CD3G, LCK, ZAP70.
LCP2 is acted on by [activation, catalysis] CD4, HLA-DRA, HLA-DRB1, IGHE.
LCP2 is acted on by [activation, same reaction] CD8A, CD8B, HLA-A, TRAV3, TRB.
LCP2 is acted on by [activation] FCER1A, FCER1G, MS4A2.
LCP2 is acted on by [catalysis] FYN, HLA-DPA1, HLA-DPB1, HLA-DQA1, HLA-DQA2, HLA-DQB1, HLA-DQB2, HLA-DRB3, HLA-DRB4, HLA-DRB5, HLA-E, IGHV, IGHV1-2, IGHV1-46, IGHV1-69, IGHV2-5, IGHV2-70, IGHV3-11, IGHV3-13, IGHV3-23, IGHV3-30, IGHV3-33, IGHV3-48, IGHV3-53, IGHV3-7, IGHV3-9, IGHV4-34, IGHV4-39, IGHV4-59, IGHV7-81, IGKC, IGKV1-12, IGKV1-16, IGKV1-17, IGKV1-33, IGKV1-39, IGKV1-5, IGKV1D-12, IGKV1D-16, IGKV2-29, IGKV2-30, IGKV2D-28, IGKV2D-30, IGKV2D-40, IGKV3-11, IGKV3-15, IGKV3-20, IGKV3D-20, IGKV4-1, IGKV5-2, IGLC1, IGLC2, IGLC3, IGLC6, IGLC7, IGLV, IGLV1-40, IGLV1-44, IGLV1-47, IGLV1-51, IGLV2-11, IGLV2-14, IGLV2-23, IGLV2-8, IGLV3-1, IGLV3-19, IGLV3-21, IGLV3-25, IGLV3-27, IGLV6-57, IGLV7-43, KLRC2, KLRD1, KLRK1, LYN, SYK, TRAC, TRAV19, TRAV29DV5, TRAV8-4, TRBC1, TRBV12-3, TRBV7-9, TREM2, TYROBP, V1-11, V1-13, V1-16, V1-20, V1-3, V1-5, V1-7, V1-9, V2-11, V2-15, V2-17, V2-19, V2-8, V3-2, V3-3, V3-4, V4-1, V4-2, V4-6, V5-1, V5-4, V5-6.
LCP2 is functionally linked, without direction, to [same complex, same reaction, shared input] LAT2.
LCP2 is functionally linked, without direction, to [same complex, shared input] CRK, CRKL, DBNL, ENAH, FYB1, MAP4K1, NCK1, NCK2, PAK1, PAK2, PAK3, SOS2, VASP.
LCP2 is functionally linked, without direction, to [shared input] CBL.
LCP2 is inhibited by (-) [inhibition] CD101.